# PrpR regulon

Organism: Bordetella avium 197N
Source: RegPrecise 3
Regulator type: Transcription factor
Size: 6 genes in 3 operons
Method: comparative genomics reconstruction; positions are relative to the first gene's start codon

Regulated operons:
- prpR-acnD-BAV2733. Sites: ATTGTTGACAAT at -75 (score 4.9); ATTGTCAACACA at -12 (score 4.2). Genes: prpR (BAV2731): Propionate catabolism transcriptional regulator, GntR family; acnD (BAV2732): Aconitate hydratase (EC 4.2.1.3)/2-methylcitrate dehydratase FeS dependent (EC 4.2.1.79); BAV2733: PrpF protein involved in 2-methylcitrate cycle.
- acnA. Sites: AGTGTTAACAGC at -261 (score 4.2); AGTGTCAACTCT at -230 (score 4.6); AGTGTTGACACT at -32 (score 5). Genes: acnA (BAV0625): Aconitate hydratase (EC 4.2.1.3).
- prpR-BAV0623. Sites: AGTGTCAACACT at -241 (score 5); AGAGTTGACACT at -43 (score 4.6); GCTGTTAACACT at -12 (score 4.2). Genes: prpR (BAV0624): Propionate catabolism transcriptional regulator, GntR family; BAV0623: carboxyvinyl-carboxyphosphonate phosphorylmutase( EC:2.7.8.23 ).

Biological process: Methylcitrate utilization
Effector: 2-methylcitrate
Regulator family: GntR/Others
Regulator locus tag: BAV2731, BAV0624
Regulog: PrpR - Alcaligenaceae
